MNXR194976: SARS coronavirus main proteinase

Reaction: SGFRKM-Edans (MNXM1137324) + Dabcyl-KTSAVLQ (MNXM1137325) = Dabcyl-KTSAVLQSGFRKM-Edans (MNXM1137326) + H2O (WATER)
Not balanced or not checked.
Compounds:
- SGFRKM-Edans (MNXM1137324; sabiorkM:31686)
- Dabcyl-KTSAVLQ (MNXM1137325; sabiorkM:31687)
- Dabcyl-KTSAVLQSGFRKM-Edans (MNXM1137326; sabiorkM:31688)
- H2O (WATER; mnx:WATER), H2O, charge 0, SMILES [H]O[H]
EC numbers: 3.4.22.69 (SARS coronavirus main proteinase)

The same reaction in each source database:
- SABIO-RK 15544: H2O + Dabcyl-KTSAVLQSGFRKM-Edans = SGFRKM-Edans + Dabcyl-KTSAVLQ
